GlycolysisGluconeogenesis in an organism that the file does not name
Subsystem of Published model iPP668, a genome-scale metabolic model of an organism that the file does not name. It holds 1 reaction.
The model file names no subsystems; reactions are grouped by the subsystem or pathway that their identifiers have in BiGG, VMH, KEGG or MetaCyc, so a group may be only a fragment of its pathway.

reaction | equation | compartment | EC | gene rule | PMID
GLUK: Glucokinase | atp + glc-D -> adp + g6p-B + h | cytoplasm | 2.7.1.2 | - | -